Suppression, Constitutive androstane receptor, NR1I3 leads to peroxisome proliferator activated receptor promoter demethylation
Key event relationship 477, AOP-Wiki
Upstream event: Suppression, Constitutive androstane receptor, NR1I3
Downstream event: peroxisome proliferator activated receptor promoter demethylation

Part of:
- NR1I3 (CAR) suppression leading to hepatic steatosis (AOP 58)